Regulation of HMOX1 expression and activity

Organism: Homo sapiens
Source: Reactome R-HSA-9707587; GO: cellular response to oxidative stress (GO:0034599)

Parent pathway: Cytoprotection by HMOX1

Heme oxygenase 1 (HMOX1) is regulated at the level of gene transcription, mRNA translation, localization and degradation. Its gene is often activated under a wide range of stressful conditions. The transcriptional control of HMOX1 is determined by inducible regulatory elements localized in the 5′ region of the promoter, so called antioxidant response elements (ARE)(Raghunath et al, 2018).
AREs on the HMOX1 gene are ultimately controlled by the enhancing NFE2L2:MAFK dimer and the repressing BACH1:MAFK dimer, both of which are influenced by a multitude of processes. Less specific enhancement occurs via AP-1 (FOS:JUN) dimers (Funes et al, 2020).
HMOX1 activity depends on dimerization in the ER membrane. Its membrane localization is abandoned by cleavage of the membrane domain by HM13. The resulting soluble enzyme is found in the cytosol, mitochondria, and the nucleus (Schaefer et al, 2017).
PMID: 29775961, 29155886, 16601269, 32849503

Steps in order:

Step 1: HMOX1 gene produces HMOX1 dimer
Transcription regulator protein BACH1 is a critical physiological repressor of heme oxygenase 1 (HMOX1). BACH1 binds to the multiple Maf recognition elements (MAREs) of HMOX1 enhancer MafK in vitro and represses its activity in vivo. BACH1 is inducible by hypoxia and IFN-gamma (Kitamuro et al, 2003; Sun et al, 2002).
NFE2L2 (nuclear factor erythroid 2-related factor 2) is a transcription factor that activates transcription of a battery of cytoprotective genes by binding to the ARE (antioxidant response element). It is considered not only as a cytoprotective factor regulating the expression of genes coding for anti-oxidant, anti-inflammatory and detoxifying proteins, but it is also a powerful modulator of species longevity. HMOX1 is one of the genes whose expression it activates (Huang et al, 2000; Reichard et al, 2007).
Inputs: HMOX1 gene [nucleoplasm]
Outputs: HMOX1 dimer [endoplasmic reticulum membrane]
Activated by: p-NFE2L2:MAFK [nucleoplasm]
Negative regulators: BACH1:MAFK [nucleoplasm]
Where:
  HMOX1 dimer = complex of 2 HMOX1
  BACH1:MAFK = complex of BACH1, MAFK
  p-NFE2L2:MAFK = complex of MAFK, p-NFE2L2
  p-NFE2L2 = any of p-S,T-NFE2L2, p-S40-NFE2L2
  p-S,T-NFE2L2: with O-phospho-L-serine, O-phospho-L-threonine
  p-S40-NFE2L2: with O-phospho-L-serine at 40
PMID: 12356737, 12511571
Follows, from another pathway: BACH1 binds MAFK (in Heme signaling)
Leads to: step 2, step 4
Leads on, in another pathway, to: HMOX1 dimer, HMOX2 cleave heme (in Iron uptake and transport)

Step 2: HM13 cleaves HMOX1 dimer
Cleavage of heme oxygenase 1 (HMOX1) by HM13 (Signal peptide peptidase) takes place in the ER membrane and removes the membrane domain from HMOX1, making it soluble in the cytosol. The reaction only occurs under conditions of hypoxia (Schaefer et al, 2017; Boname et al, 2014).
Inputs: HMOX1 dimer [endoplasmic reticulum membrane]
Outputs: 2 HMOX1 [cytosol]
Catalyst: HM13 [endoplasmic reticulum membrane], aspartic endopeptidase activity, intramembrane cleaving (EC 3.4.23)
PMID: 29155886, 24958774
Leads to: step 3

Step 3: HMOX1 localizes to the nucleus
After exposure to hypoxia and heme or heme/hemopexin, soluble heme oxygenase 1 (HMOX1) is detected in the nucleus. Nuclear localization is also associated with reduction of HMOX1 activity. HMOX1 protein, whether it s enzymatically active or not, mediates activation of oxidant-responsive transcription factors, including activator protein-1 (AP-1). Nevertheless, nuclear HMOX1 protects cells against hydrogen peroxide-mediated injury equally as well as cytoplasmic HMOX1 (Lin et al, 2007).
Inputs: HMOX1 [cytosol]
Outputs: HMOX1 [nucleoplasm]
PMID: 17430897

Step 4: HMOX1 localizes to the mitochondrion
Heme oxygenase 1 (HMOX1) expression is observed in both microsomes and mitochondria (inner membrane) of rat liver cells (Converso et al, 2006).
Inputs: HMOX1 dimer [endoplasmic reticulum membrane]
Outputs: HMOX1 dimer [mitochondrial outer membrane]
PMID: 16672635

Participating genes (5): BACH1, HM13, HMOX1, MAFK, NFE2L2